Regulator: ZBTB10 (zinc finger and BTB domain containing 10)
Species: Homo sapiens
Database: CollecTRI2
Regulator class: DNA-binding transcription factor
Content: signed links from curated resources and from text mining of abstracts (ExTRI2); counts in brackets are statements of an increase or a decrease

Activated targets (4):
- HK1 (hexokinase 1): ExTRI2; PMID 37834257
- MYT1 (myelin transcription factor 1): ExTRI2; PMID 18006846
- PTGS2 (prostaglandin-endoperoxide synthase 2): ExTRI2 (3 up, 0 down); PMID 23254909
- VEGFA (vascular endothelial growth factor A): ExTRI2 (3 up, 0 down); PMID 23254909

Repressed targets (5):
- EIF4E (eukaryotic translation initiation factor 4E): ExTRI2; PMID 24030632
- ESR1 (estrogen receptor 1): ExTRI2; PMID 20382698
- MIR27A (microRNA 27a): ExTRI2; PMID 23240057
- PKLR (pyruvate kinase L/R): ExTRI2 (0 up, 2 down); PMID 35306527
- SP4 (Sp4 transcription factor): ExTRI2; PMID 20382698

Targets with no sign in the literature, given a positive sign by the database's default rules (5):
- ABCB1 (ATP binding cassette subfamily B member 1): ExTRI2; PMID 23471840
- BSG (basigin (Ok blood group)): ExTRI2; PMID 27429847
- ERBB2 (erb-b2 receptor tyrosine kinase 2): ExTRI2; PMID 22553354
- GAST (gastrin): ExTRI2; PMID 10075714
- YY1 (YY1 transcription factor): ExTRI2; PMID 22553354
